Relations of Homo sapiens SNORD109B in Comparative Toxicogenomics Database, through Pathway Commons

SNORD109B is affected by Arsenic [PMID 25304211]; benzo[a]pyrene [PMID 27901495].